MNXR164338: reaction in the MetaNetX namespace

Reaction: an L-cysteinyl-[L-cysteinyl-carrier protein] + H(+) + AMP = a holo-[L-cysteinyl-carrier protein] + L-cysteinyl-5'-AMP
Mass and charge balanced.

The same reaction in each source database:
- MetaCyc RXN-19463: (L-cysteinyl)adenylate + a holo-[L-cysteinyl-carrier protein] => an L-cysteinyl-[L-cysteinyl-carrier protein] + AMP + H+
